Target: UTP25
Organism: Homo sapiens
Identifier: Q68CQ4
Protein name: U3 small nucleolar RNA-associated protein 25 homolog

Regulation collected from pathway and interaction resources:
AR (Androgen receptor) regulates transcription of UTP25 [HTRIdb; PMID 20610535]
Binding partners, no direction known: AP2M1 [HINT, HuRI, IntAct; PMID 33961781, 32296183]; CEP70 [HuRI, IntAct; PMID 25416956, 29892012, 31515488, 32296183]; MAGEA11 [HPRD, SPIKE; PMID 16189514]; RUFY1 [HuRI, IntAct; PMID 25416956, 29892012, 31515488, 32296183]

Intercellular roles and location: intracellular